Possible Homo sapiens genes, matched automatically to the figure's text: MTOR, STAT3, CDK4, CTNNB1, AN, EGFR, YAP1

Caption: Mode of action used by various anthelmintics to exert their anticancer effects. The anthelmintics work through the inhibition of tubulin polymerization to form microtubule, downregulation of Hedgehog signaling pathway, inhibition and downregulation of wnt/B-catenin pathway, and inhibition of Notch, NF-κB, mTOR, STAT3, and MEK1/2-ERK1/2 signaling pathways; downregulation of c-Myc signaling pathway; upregulation of JNK signaling pathway, inhibition and downregulation of cyclin D1-CDK4 pathway; downregulation of pc-jun pathway; upregulation of LC3B; upregulation of DR4 and p-ERK pathways, and inhibition of ERK and AKT. ABZ, albendazole; IVM, ivermectin; LV, levamisole; MBZ, mebendazole; NIC, niclosamide; FLU, flubendazole; RAF, Rafoxanide; NTZ, nitazoxanide; PP, pyrvinium pamoate; EP, eprinomectin; NF-κB, nuclear factor kappa-light-chain-enhancer of activated B cells; mTOR, mammalian target of rapamycin; STAT3, signal transducer and activator of transcription 3; JNK, c-Jun N-terminal kinase; CDK4, cyclin-dependent kinase 4; LC3B, microtubule-associated protein 1 light chain 3B; DR4, death receptor 4; p-ERK, phosphorylated extracellular signal-regulated protein kinase; AKT, protein kinase B. Reproduced with permission from ref. []. Copyright 2021 Elsevier.
Paper: Application of Mesoporous Silica Nanoparticles in Cancer Therapy and Delivery of Repurposed Anthelmintics for Cancer Therapy. Maedeh Koohi Moftakhari Esfahani, et al. Pharmaceutics. 2022 Aug;14(8):1579. PMC9415106, F4
Pathway figure: Application of Mesoporous Silica Nanoparticles in Cancer Therapy and Delivery of Repurposed Anthelmintics for Cancer Therapy
